Relations of Homo sapiens MBD4 in Comparative Toxicogenomics Database, through Pathway Commons
Pathway Commons computed the links between genes from records about chemicals. Many just mean that two genes share a chemical or a treatment in the cited papers.

MBD4 controls consumption of 3,N(4)-ethenocytosine [PMID 11056019].
MBD4 has its expression controlled by NOG [PMID 27188386]; PPARA [PMID 19710929].
MBD4 is affected by (-)-demecolcine [PMID 23649840]; 17beta-estradiol [PMID 22952798, 30684530]; Arsenic Trioxide [PMID 20458559]; FR900359 [PMID 37730182]; Glyphosate [PMID 31295307]; Lactic Acid [PMID 30851411]; N(alpha)-methyl-L-tryptophan [PMID 31054353]; Selenium [PMID 19244175]; Vincristine [PMID 23649840]; Vitamin E [PMID 19244175]; aflatoxin B1 [PMID 27153756]; all-trans-retinoic acid [PMID 33167477]; benzo[a]pyrene diol epoxide I [PMID 20018196, 26238291]; bortezomib [PMID 20977926]; caffeine [PMID 35688186]; cisplatin [PMID 19561079]; copper(II) sulfate [PMID 19549813]; coumarin [PMID 35688186]; crocidolite asbestos [PMID 29523930]; dicrotophos [PMID 28302478]; dorsomorphin [PMID 27188386]; doxorubicin [PMID 29803840, 36634904]; hydrogen peroxide [PMID 21179406, 27655674]; leflunomide [PMID 28988120]; mercury dichloride [PMID 27188386].
MBD4 is affected by methylmercury chloride [PMID 28001369]; paracetamol [PMID 21420995, 22230336]; pirinixic acid [PMID 19710929]; quercetin [PMID 17103110, 21632981]; sodium arsenite [PMID 22952798, 28589171, 30191986]; temozolomide [PMID 31758290]; testosterone enanthate [PMID 17440010]; valproic acid [PMID 23179753, 29154799].